Organism: Vibrio shilonii AK1
Source: RegPrecise 3
Regulator type: RNA regulatory element
Size: 1 genes in 1 operons
Method: comparative genomics reconstruction; positions are relative to the first gene's start codon

Regulated operons:
- ribB. Element: TTTATTCTCAGGGCG... at -343 (score 131.4). Genes: ribB (VSAK1_11965): 3,4-dihydroxy-2-butanone 4-phosphate synthase.

Regulon: FMN regulon
Biological process: Riboflavin biosynthesis
Effector: Flavin mononucleotide
Regulator family: RF00050
Regulog: FMN - Vibrionales
